MNXR205288: reaction in the MetaNetX namespace

Reaction: superoxide (MNXM1107906) + (4Z,7Z,10Z,13Z,16Z,19Z)-docosahexaenoate (MNXM7161) = 16-peroxy-docosahexaenoate (MNXM164063)
Not balanced or not checked.

The same reaction in each source database:
- VMH HMR_1408: h + 16-peroxy-docosahexaenoate => superoxide + cervonic acid, C22:6 n-3
